Reactions and enzymes of one metabolic pathway
-  (EC 2.1.1); 8-hydroxyfuranocoumarin 8-O-methyltransferase (EC 2.1.1.70): S-adenosyl-L-methionine + daphnetin = S-adenosyl-L-homocysteine + hydrangetin
   note: natural substrates
   ids: MetaCyc RXN-13448; BRENDA BS356063
- hydroxycinnamate 4-beta-glucosyltransferase (EC 2.4.1.126) [Arabidopsis thaliana UGT72E2, UGT72E3]: UDPglucose + daphnetin = UDP + 4-O-beta-D-glucosyl-daphnetin
   note: natural substrates
   ids: MetaCyc RXN-13450; BRENDA BS356100
- flavonol 3-O-glucosyltransferase (EC 2.4.1.91) [Arabidopsis thaliana UGT71B1, UGT71C1, UGT71C4, UGT71D1, UGT73B3, UGT73B4, UGT73B5, UGT78D2, UGT76E12, UGT89B1]: UDP-alpha-D-glucose + daphnetin = UDP + 3-O-beta-D-glucosyl-daphnetin + H+
   note: natural substrates
   ids: MetaCyc RXN-13452
-  (EC 2.4.1): daphnetin + D-glucopyranose = daphnetin-8-glucoside + H2O
   note: natural substrates
   ids: MetaCyc RXN-13454
Gene names in square brackets are Swiss-Prot proteins with that EC number.

Pathway: daphnetin modification (MetaCyc pathway; reactions matched in BKMS-react)